Equation: thiocyanate + 2 Fe(III)-[cytochrome c] + H2O = cyanate + sulfur + 2 Fe(II)-[cytochrome c] + 2 H(+)
Left side:
- thiocyanate: CHEBI:18022; formula CNS, charge -1; SMILES N#C[S-]
- H2O [water]: CHEBI:15377; formula H2O, charge 0; SMILES O
- 2 x Fe(III)-[cytochrome c]: GENERIC:14399; reactive part Fe(3+) (CHEBI:29034)
Right side:
- cyanate: CHEBI:29195; formula CNO, charge -1; SMILES N#C[O-]
- sulfur [sulfur atom]: CHEBI:26833; formula S, charge 0; SMILES [S]
- 2 x Fe(II)-[cytochrome c]: GENERIC:10350; reactive part Fe(2+) (CHEBI:29033)
- 2 x H(+) [hydron]: CHEBI:15378; formula H, charge 1; SMILES [H+]
Reaction SMILES (left to right): N#C[S-].[Fe+3].[Fe+3].[H]O[H]>>N#C[O-].S.[Fe+2].[Fe+2].[H+].[H+]
Status: approved, chemically balanced.

Literature: PMID:32094184

Enzyme classification: EC 1.8.2.7, thiocyanate desulfurase
Cross-references: MetaCyc RXN-21312
Rhea entry RHEA:63880.
